# Diaminobutyryl-citryl-ethanolamino-alpha-ketoglutarate + 2-Oxoglutarate + ATP <=> Achromobactin + Diphosphate + AMP
KEGG reaction R13582

Equation:
Diaminobutyryl-citryl-ethanolamino-alpha-ketoglutarate + 2-Oxoglutarate + ATP <=> Achromobactin + Diphosphate + AMP

Orthologs:
* staphyloferrin B/achromobactin synthase (sbnC, acsA, K23375)
